DUMP biosynthesis in Wolbachia sp. subsp. Drosophila simulans (strain wRi)

Class: Pyrimidine metabolism

Sub-pathway: dUMP from dCTP (dUTP route)
Step 1 of 2: dCTP deaminase, gene dcd (WRi_004100), UniProt C0R2R5, EC 3.5.4.13
  dCTP + H2O + H(+) = dUTP + NH4(+) [RHEA:22680]
  Function: Catalyzes the deamination of dCTP to dUTP.
  Evidence for the pathway: by sequence model
Step 2 of 2: Deoxyuridine 5'-triphosphate nucleotidohydrolase, gene dut (WRi_002310), UniProt C0R5L9, EC 3.6.1.23
  dUTP + H2O = dUMP + diphosphate + H(+) [RHEA:10248]
  Cofactors: Mg(2+)
  Function: This enzyme is involved in nucleotide metabolism: it produces dUMP, the immediate precursor of thymidine nucleotides and it decreases the intracellular concentration of dUTP so that uracil cannot be incorporated into DNA.
  Evidence for the pathway: by sequence model
